SMARCA4: innate immunity interactions
Curated in InnateDB. Organism: Homo sapiens.

BMI1 physically associates with SMARCA4 (physical association). coimmunoprecipitation, epithelial cell, prostate gland, PMID 24457600
EEB physically associates with SMARCA4 (physical association). anti bait coimmunoprecipitation, epithelial cell, prostate gland, PMID 24457600
RNF2 (RING1B) physically associates with SMARCA4 (physical association). anti bait coimmunoprecipitation, epithelial cell, prostate gland, PMID 24457600